# TyrR2 regulon

Organism: Idiomarina baltica OS145
Source: RegPrecise 3
Regulator type: Transcription factor
Regulation mode: activator (repressor)
Size: 8 genes in 3 operons
Method: comparative genomics reconstruction; positions are relative to the first gene's start codon

Regulated operons:
- hpd-hmgA-hmgC-hmgB. Sites: GTGTACAATTAAGTTTACGA at -217 (score 5.2); TTGTAAATAAAAGGTTACAA at -146 (score 5.3). Genes: hpd (OS145_07137): 4-hydroxyphenylpyruvate dioxygenase (EC 1.13.11.27); hmgA (OS145_07132): Homogentisate 1,2-dioxygenase (EC 1.13.11.5); hmgC (OS145_07127): Fumarylacetoacetase (EC 3.7.1.2); hmgB (OS145_07122): Maleylacetoacetate isomerase (EC 5.2.1.2).
- tyrR2. Site: CTGTACGATATACTTTACAG at -43 (score 5.2). Genes: tyrR2 (OS145_07142): Tyrosine and phenylalanine degradation transcriptional activator, TyrR family.
- mdeA-phhA-phhB. Site: GTGGAAAAATAGCGTTACAG at -140 (score 5.2). Genes: mdeA (OS145_07157): Methionine gamma-lyase (EC 4.4.1.11); phhA (OS145_07152): Phenylalanine-4-hydroxylase (EC 1.14.16.1); phhB (OS145_07147): Pterin-4-alpha-carbinolamine dehydratase (EC 4.2.1.96).

Biological process: Tyrosine degradation; Aromatic amino acid metabolism
Effector: Tyrosine; Phenylalanine
Regulator family: TyrR
Regulator locus tag: OS145_07142
Regulog: TyrR2 - Alteromonadales
